MRPL3: pathway-derived functional interactions
Reactome functional interaction network. Organism: Homo sapiens.

- MRPL3 is acted on by [catalysis, same complex, shared input] AURKAIP1, CHCHD1, DAP3, ERAL1, KGD4, MRPS10, MRPS11, MRPS12, MRPS14, MRPS15, MRPS16, MRPS17, MRPS18A, MRPS18B, MRPS18C, MRPS2, MRPS21, MRPS22, MRPS23, MRPS24, MRPS25, MRPS26, MRPS27, MRPS28, MRPS30, MRPS31, MRPS33, MRPS34, MRPS35, MRPS5, MRPS6, MRPS7, MRPS9, PTCD3.
- MRPL3 is acted on by [catalysis, shared input] MTIF2, MTIF3.
- MRPL3 is functionally linked, without direction, to [same complex, shared input] GFM1, GFM2, MRPL58, MRRF, MTRF1L, TUFM.
- MRPL3 is functionally linked, without direction, to [same complex] GADD45GIP1, MRPL1, MRPL10, MRPL11, MRPL12, MRPL13, MRPL14, MRPL15, MRPL16, MRPL17, MRPL18, MRPL19, MRPL2, MRPL20, MRPL21, MRPL22, MRPL23, MRPL24, MRPL27, MRPL28, MRPL30, MRPL32, MRPL33, MRPL34, MRPL35, MRPL36, MRPL37, MRPL38, MRPL39, MRPL4, MRPL40, MRPL41, MRPL42, MRPL43, MRPL44, MRPL45, MRPL46, MRPL47, MRPL48, MRPL49, MRPL50, MRPL51, MRPL52, MRPL53, MRPL54, MRPL55, MRPL57, MRPL9, OXA1L.